PRKACA (protein kinase cAMP-activated catalytic subunit alpha)
Bos taurus, PhosphoSitePlus kinase-substrate dataset

Notation: residue and position, then seven residues on each side, with modifiable residues in lower case

Substrates (26):
- H1-2 (H1.2 linker histone, cluster member): S36 AGARRKAsGPPVSEL (in vitro)
- GPLD1 (glycosylphosphatidylinositol specific phospholipase D1): T309 NGFHKNVtAALTKNI (in vitro, human kinase)
- ARPP21 (cAMP regulated phosphoprotein 21): S56 QNQERRKsKSGAGKG (in vitro, human kinase)
- PPP1R16B (protein phosphatase 1 regulatory subunit 16B): S337 SSLsRRTsSAGSRGK (in vitro, human kinase)
- MIP (major intrinsic protein of lens fiber): S243 ILKGSRPsEsNGQPE (in vitro)
- TH (tyrosine hydroxylase): S40 RFVGRRQsLIQDARK in TOH_N (in vitro)
- PDE6G (phosphodiesterase 6G): T35 PKFKQRQtRQFKSKP in PDE6_gamma (in vitro)
- GRK2 (G protein-coupled receptor kinase 2): S685 VPLIQRGsANGL___ (in vitro, human kinase)
- NOS3 (nitric oxide synthase 3): S1179 TSRIRtQsFsLQERH (in vivo)
- FGFBP1 (fibroblast growth factor binding protein 1): S36 NRRGSKAsADESLAL in FGF-BP1 (in vitro)
- CRYBB2 (crystallin beta B2): S204 QRGAFHPsS______ (in vitro, human kinase); S204 QRGAFHPsS______ (in vitro)
- TNNI3 (troponin I3, cardiac type): S44 AKKKSKIsAsRKLQL (in vitro, human kinase); S25 PPVRRRssANYRAYA in Troponin-I_N (in vitro, human kinase); S46 KKSKIsAsRKLQLKT (in vitro, human kinase); S24 PPPVRRRssANYRAY in Troponin-I_N (in vitro, human kinase); S25 PPVRRRssANYRAYA in Troponin-I_N (in vitro); S24 PPPVRRRssANYRAY in Troponin-I_N (in vitro)
- PPP1R1B (protein phosphatase 1 regulatory inhibitor subunit 1B): T34 MIRRRRPtPAMLFRL in DARPP-32 (in vitro)
- MBP (myelin basic protein): T33 FLPRHRDtGILDSLG in Myelin_MBP (in vitro, human kinase); S109 QGKGrGLsLSRFsWG in Myelin_MBP (in vitro, human kinase); S131 FGYGGRAsDYKSAHK in Myelin_MBP (in vitro, human kinase); S10 QKRPsQRsKYLASAs (in vitro, human kinase); S54 RGAPKRGsGKDGHHA in Myelin_MBP (in vitro, human kinase); S160 FKLGGRDsRSGsPMA in Myelin_MBP (in vitro, human kinase); S7 _AAQKRPsQRsKYLA (in vitro, human kinase); S114 GLsLSRFsWGAEGQK in Myelin_MBP (in vitro, human kinase)
- PRKAR2A (protein kinase cAMP-dependent type II regulatory subunit alpha): S96 GRFDRRVsVCAETYN (in vitro)
- PFKFB2 (6-phosphofructo-2-kinase/fructose-2,6-biphosphatase 2): S484 IRRPRNYsVGSRPLQ (in vitro); S467 PVRMRRNsFTPLSSS (in vitro)
- RAP1B (RAP1B, member of RAS oncogene family): S179 PGKARKKssCQLL__ (in vivo, human kinase); S180 GKARKKssCQLL___ (in vivo, human kinase)
- HMGN1 (high mobility group nucleosome binding domain 1): S7 _MPKRKVsSAEGAAK in HMG14_17 (in vitro, pig kinase)
- PPP1R8 (protein phosphatase 1 regulatory subunit 8): S199 PKRKRKNsRVTFsED (in vitro, human kinase); S178 TAHNKRIsTLTIEEG (in vitro, human kinase)
- NDUFS4 (NADH:ubiquinone oxidoreductase subunit S4): S173 WNKRTRVsTK_____ (in vitro, human kinase)
- PRKACA (protein kinase cAMP-activated catalytic subunit alpha): S140 LRRIGRFsEPHARFY in Pkinase (in vivo, human kinase); S54 IKtLGTGsFGRVMLV in Pkinase (in vivo, human kinase); S326 FKGPGDTsNFDDYEE (in vivo, human kinase); S260 SGKVRFPsHFSSDLK in Pkinase (in vivo, human kinase); T198 RVKGRTWtLCGTPEY in Pkinase (in vivo, human kinase); T49 DQFERIKtLGTGsFG in Pkinase (in vivo, human kinase); S11 AAAAKKGsEQEsVKE (in vivo, human kinase); S213 LAPEIILsKGYNKAV in Pkinase (in vivo, human kinase); S15 KKGsEQEsVKEFLAK (in vivo, human kinase); S339 EEEEIRVsINEKCGK (in vivo, human kinase)
- NEFL (neurofilament light chain): S56 SSLSVRRsYsSSSGs in Filament_head (in vitro, human kinase); S63 sYsSSSGsLMPsLEs in Filament_head (in vitro, human kinase); S42 TARSAYSsYSAPVSS in Filament_head (in vitro, human kinase)
- H2BC19 (H2B clustered histone 19): S36 RKRsRKEsYSVYVYK in Histone (in vitro, human kinase); S32 DGKKRKRsRKEsYSV in Histone (in vitro); S36 RKRsRKEsYSVYVYK in Histone (in vitro)
- VIM (vimentin): S7 _MSTRSVsSSSYRRM in Filament_head (in vitro, human kinase)
- PDC (phosducin): S73 ERFSRKMsVQEYELI in Phosducin (in vivo)
- GUCA1B (guanylate cyclase activator 1B): S201 ISQQRRKsAMF____ (in vitro)
